Reaction: 2 NAD+ + H2O + UDP-N-acetyl-D-galactosamine <-> 2 NADH + 2 H+ + UDP-N-acetyl-D-galactosaminuronic acid (SABIO-RK)